SynGO synapse annotation of Dynll2
GO-CAM causal activity model. Organism: Rattus norvegicus.
Rationale: DLC antibody co-localizes with PSD-95 and F-actin at excitatory synapses in cultured hippocampal neurons (Fig. 5). Quantitative immunogold EM localization of DLC in the PSD and dendritic spine (Fig. 6A-H). Enrichment of DLC in PSD fractions (Fig. 6I). Colocalization of DLC with GKAP and PSD-95 by immunoEM (Fig. 7). The antibodies used in this study can not distinguish between DLC1 and DLC2 (98% similarity between these proteins) 3/11/2017 Pim - Based on the localization to the postsynapse of Venus-tagged Dlc2 the EM data with the antibody that does not distinguish between DLC1 and DLC2 I think this data on PSD localization can be transferred to the DLC2 protein.. Experimental description: From M&M: Hippocampal neuronal cultures prepared from 18 day embryonic rats Pull-down experiments were done with whole rat brain homogenate Immunoprecipitations were done from rat forebrain synaptosomes (P2 fraction) For EM immunocytochemistry, male Sprague Dawley rats (225-375 gm; Charles River, Raleigh, NC) were anesthetized
Gene products: Dynll2

Annotated activities:
1. activity of Dynll2 [cell fractionation, cell-based assay, direct assay, electron microscopy, immunodetection assay, microscopy, qualitative western immunoblotting: PMID 10844022]
   occurs in: postsynaptic density (part of glutamatergic synapse (part of cerebral cortex)) [PMID 10844022]

2. activity of Dynll2 [cell fractionation, cell-based assay, direct assay, electron microscopy, immunodetection assay, microscopy, qualitative western immunoblotting: PMID 10844022]
   occurs in: postsynaptic density (part of glutamatergic synapse (part of hippocampal formation)) [PMID 10844022]